Regulon: lacI regulon
Species: Escherichia coli str. K-12 substr. MG1655
Database: Abasy Atlas
Regulator gene: b0345, DNA-binding transcriptional repressor LacI

Repressed targets (3):
- lacA (b0342), galactoside O-acetyltransferase monomer: strong evidence
- lacZ (b0344), β-galactosidase monomer: strong evidence
- lacY (b0343), lactose / melibiose:H+ symporter LacY: strong evidence
